EC 3.2.1.92: peptidoglycan beta-N-acetylmuramidase (BRENDA)
Reaction: hydrolysis of terminal, non-reducing N-acetylmuramic residues
Class: Hydrolases > Glycosylases > Glycosidases, i.e. enzymes that hydrolyse O- and S-glycosyl compounds
Synonyms: beta-2-acetamido-3-O-(D-1-carboxyethyl)-2-deoxy-D-glucoside acetamidodeoxyglucohydrolase, exo-beta-acetylmuramidase, exo-beta-N-acetylmuramidase

Protein in Bacillus subtilis: B [Del Rio 1976, Del Rio 1975, Del Rio 1973]
Natural substrates and products in Bacillus subtilis: hydrolysis of terminal, non-reducing N-acetylmuramic residues [Del Rio 1976, Del Rio 1975, Del Rio 1973]
Substrates and products in Bacillus subtilis: 4-methylumbelliferyl-2-acetamido-3-O-(D-1-carboxyethyl)-2-deoxy-beta-D-glucose + H2O -> 4-methylumbelliferone + 2-acetamido-3-O-(D-1-carboxyethyl)-2-deoxy-beta-D-glucose [Del Rio 1976, Del Rio 1975]; O-2-acetamido-2-deoxy-beta-D-glucopyranosyl-(1-4)-2-acetamido-3-O-(D-1-carboxyethyl)-2-deoxy-D-glucose + H2O -> 2-acetamido-2-deoxy-beta-D-glucopyranose + 2-acetamido-3-O-(D-1-carboxyethyl)-2-deoxy-D-glucose [Del Rio 1976]; O-[2-acetamido-3-O-(D-1-carboxyethyl)-2-deoxy-beta-D-glucopyranosyl]-(1-4)-2-acetamido-2-deoxy-D-glucose + H2O -> 2-acetamido-3-O-(D-1-carboxyethyl)-2-deoxy-beta-D-glucose + 2-acetamido-2-deoxy-D-glucose [Del Rio 1976]
Inhibitors (-) in Bacillus subtilis: 2-acetamido-2-deoxy-D-galactose [Del Rio 1976, Del Rio 1973]; 2-acetamido-2-deoxy-D-glucose [Del Rio 1976, Del Rio 1973]; 2-acetamido-2-deoxy-D-mannose [Del Rio 1976, Del Rio 1973]; 2-acetamido-3-O-(D-1-carboxyethyl)-2-deoxy-D-glucose (MurAc, 1 mM, activity 76,9%) [Del Rio 1976, Del Rio 1973]
KM in Bacillus subtilis: 0.19 mM for 4-Methylumbelliferyl-2-acetamido-3-O-(D-1-carboxyethyl)-2-deoxy-beta-D-glucose [Del Rio 1976]; 0.65 mM for O-[2-acetamido-3-O-(D-1-carboxyethyl)-2-deoxy-beta-D-glucopyranosyl]-(1-4)-2-acetamido-2-deoxy-D-glucose [Del Rio 1976]
Specific activity in Bacillus subtilis: 24.2 µmol/min/mg [Del Rio 1976]
Source tissue in Bacillus subtilis: culture medium [Del Rio 1976]
Molecular weight in Bacillus subtilis: 90000 Da (estimated by SDS-PAGE, purified enzyme) [Del Rio 1976]
pH optimum in Bacillus subtilis: 5-5.2 [Del Rio 1973]
pH range in Bacillus subtilis: 4-10 [Del Rio 1973]
pH stability in Bacillus subtilis: 8 (most stable at) [Del Rio 1976]

Protein in Bacillus subtilis B: B [Del Rio 1976, Del Rio 1975, Del Rio 1973]
Natural substrates and products in Bacillus subtilis B: hydrolysis of terminal, non-reducing N-acetylmuramic residues [Del Rio 1976, Del Rio 1975, Del Rio 1973]
Substrates and products in Bacillus subtilis B: 4-methylumbelliferyl-2-acetamido-3-O-(D-1-carboxyethyl)-2-deoxy-beta-D-glucose + H2O -> 4-methylumbelliferone + 2-acetamido-3-O-(D-1-carboxyethyl)-2-deoxy-beta-D-glucose [Del Rio 1976, Del Rio 1975]; O-2-acetamido-2-deoxy-beta-D-glucopyranosyl-(1-4)-2-acetamido-3-O-(D-1-carboxyethyl)-2-deoxy-D-glucose + H2O -> 2-acetamido-2-deoxy-beta-D-glucopyranose + 2-acetamido-3-O-(D-1-carboxyethyl)-2-deoxy-D-glucose [Del Rio 1976]; O-[2-acetamido-3-O-(D-1-carboxyethyl)-2-deoxy-beta-D-glucopyranosyl]-(1-4)-2-acetamido-2-deoxy-D-glucose + H2O -> 2-acetamido-3-O-(D-1-carboxyethyl)-2-deoxy-beta-D-glucose + 2-acetamido-2-deoxy-D-glucose [Del Rio 1976]

References:
[Del Rio 1976] Del Rio, L.A.; Berkeley, R.C.W. exo-beta-N-Acetylmuramidase - a novel hexosaminidase. Production by Bacillus subtilis B, purification and characterization (1976), Eur. J. Biochem., 65, 3-12.
[Del Rio 1975] Del Rio, L.A.; Berkeley, R.C.W. A substrate for the fluorogenic assay of exo-beta-N-acetylmuramidase: synthesis and purification of 4-methylumbelliferyl N-acetylmuramide (1975), Anal. Biochem., 66, 405-411.
[Del Rio 1973] Del Rio, L.A.; Berkeley, R.C.W.; Brewer, S.J.; Roberts, S.E. An enzyme from Bacillus subtilis B with exo-beta-N-acetylmuramidase activity (1973), FEBS Lett., 37, 7-9.